AKAP8L
Type: protein
Organism: Homo sapiens
Identifier: Q9ULX6
Protein name: A-kinase anchor protein 8-like

Targets:
- AKAP8L up-regulates mRNA_nuclear_export (phenotype) (indirect). PMID 11402034
- AKAP8L up-regulates the activity of DHX9 by binding. PMID 11402034